Reaction: N-acetylputrescine + O2 + H2O = 4-acetamidobutanal + NH4(+) + H2O2
Mass and charge balanced.
Compounds:
- N-acetylputrescine (MNXM1153; chebi:58263), C6H15N2O, charge 1, SMILES CC(=O)NCCCC[NH3+]
- O2 (MNXM735438; chebi:15379), O2, charge 0, SMILES O=O
- H2O (WATER; mnx:WATER), H2O, charge 0, SMILES [H]O[H]
- 4-acetamidobutanal (MNXM1527; chebi:7386), C6H11NO2, charge 0, SMILES CC(=O)NCCCC=O
- NH4(+) (MNXM729302; chebi:28938), H4N, charge 1, SMILES [H][N+]([H])([H])[H]
- H2O2 (MNXM732620; chebi:16240), H2O2, charge 0, SMILES [H]OO[H]

The same reaction in each source database:
- BiGG: Hydrogen peroxide + Ammonium + N4 Acetylaminobutanal C6H11NO2 = H2O H2O + O2 O2 + N Acetylputrescine C6H15N2O
- KEGG: N-Acetylputrescine + H2O + Oxygen <=> N4-Acetylaminobutanal + Ammonia + Hydrogen peroxide
- MetaCyc: N-acetylputrescine + H2O + dioxygen => 4-acetamidobutanal + ammonium + hydrogen peroxide
- Rhea: N-acetylputrescine + O2 + H2O = 4-acetamidobutanal + H2O2 + NH4(+)
- ModelSEED: H2O + O2 + N-Acetylputrescine = NH3 + H2O2 + N4-Acetylaminobutanal
- VMH: Water + O2 + N-acetylputrescinium => Hydrogen peroxide + Ammonium + 4-acetamidobutanal

Names: N acetylputrescine oxygen oxireductase deaminating; N-acetylputrescine:oxygen oxidoreductase(deaminating)(flavin-containing); N-Acetylputrescine:oxygen oxidoreductase(deaminating)(flavin-containing); N-Acetylputrescine:oxygen; N-acetylputrescine: oxygen oxireductase (deaminating); R04025; oxidoreductase(deaminating)(flavin-containing); APRTO2; rxn792_p; rxn792_m; monoamine oxidase
EC numbers: 1.4.3.4 (monoamine oxidase)
Source identifiers: BiGG APRTO2, KEGG R04025, MetaCyc RXN-1, Rhea 70283, ModelSEED rxn02826, ModelSEED rxn30351, ModelSEED rxn31993, ModelSEED rxn31997, VMH APRTO2
MetaNetX MNXR95900
